Position and potential role of IPK in the plant terpenoid metabolic network
Orthologs of the archaeal isopentenyl phosphate kinase regulate terpenoid production in plants. Laura K. Henry, et al. Proc Natl Acad Sci U S A. 2015 Aug 11;112(32):10050-10055. PMC4538610, F1

Position and potential role of IPK in the plant terpenoid metabolic network. Cytosolic and plastidial (highlighted in green) terpenoid metabolic pathways involved in the biosynthesis of sterols, sesquiterpenes, and monoterpenes in plants with individual enzymes depicted as boxes. The MVA pathway enzymes are highlighted in orange, the MEP pathway enzymes are highlighted in white, and enzymes involved in downstream terpenoid formation are highlighted in yellow. The enzymes with peroxisomal localization are depicted on a striped background. The unknown transporters involved in IPP and IP exchange across the plastid envelope membranes are shown in gray. Site of action of the MVA and MEP pathway-specific inhibitors (lovastatin and fosmidomycin, respectively), as well as feed-forward inhibition of FPPS by IP/DMAP, are indicated. The recently discovered MPD acting in the alternative MVA pathway in R. castenholzii and H. volcanii is shown on a gray background. Dashed lines in sterol biosynthesis represent multiple enzymatic steps. Abbreviations: AACT, aceto-acetyl-CoA thiolase; CMK, 4-(cytidine 5′-diphospho)-2-C-methyl-d-erythritol kinase; DXS, 1-deoxy-d-xylulose 5-phosphate synthase; GA-3P, d-glyceraldehyde 3-phosphate; HDR, (E)-4-hydroxy-3-methylbut-2-enyl diphosphate reductase; HDS, (E)-4-hydroxy-3-methylbut-2-enyl diphosphate synthase; HMGS, 3-hydroxy-3-methylglutaryl-CoA synthase; HYD1, C-8,7 sterol isomerase; MCT, 2-C-methyl-d-erythritol 4-phosphate cytidylyltransferase; MDS, 2-C-methyl-d-erythritol 2,4-cyclodiphosphate synthase; MK, mevalonate kinase; Phos, phosphatase(s); SQS, squalene synthase; TPS, terpene synthases (including monoterpene synthases and sesquiterpene synthases).
